EC 2.7.7.6: DNA-directed RNA polymerase (part 3 of 4)

Reaction catalysed:
- RNA(n) + a ribonucleoside 5'-triphosphate = RNA(n+1) + diphosphate
Other names: DNA-dependent RNA polymerase; RNA nucleotidyltransferase (DNA-directed); RNA polymerase I; RNA polymerase II; RNA polymerase III
Comments:
- Catalyzes DNA-template-directed extension of the 3'-end of an RNA strand by one nucleotide at a time.
- Can initiate a chain de novo.
- In eukaryotes three forms of the enzyme have been distinguished on the basis of sensitivity of alpha-amanitin, and the type of RNA synthesized.
- See also EC 2.7.7.19 and EC 2.7.7.48.
Class: Transferases (EC 2.-.-.-) > Transferring phosphorus-containing groups (EC 2.7.-.-) > Nucleotidyltransferases (EC 2.7.7.-)
Rhea reactions: RNA(n) + a ribonucleoside 5'-triphosphate = RNA(n+1) + diphosphate (RHEA:21248)
Cofactors recorded on its proteins: Zn(2+) (1116), Mg(2+) (870), [3Fe-4S] cluster (16), Mn(2+) (1), a divalent metal cation (1)

- Methanococcus maripaludis (strain C5 / ATCC BAA-1333): rpo10 (A4FWK8), rpo11 (A4FZS6), rpo1C (A4FWF5), rpo5 (A4FWF9)
- Methanococcus maripaludis (strain C6 / ATCC BAA-1332): rpo10 (A9A9Y7), rpo11 (A9A836), rpo1C (A9A9U9), rpo5 (A9A9V3)
- Methanococcus maripaludis (strain C7 / ATCC BAA-1331): rpo10 (A6VGR3), rpo11 (A6VIQ1), rpo1C (A6VGV0), rpo5 (A6VGU6)
- Methanococcus maripaludis (strain DSM 14266 / JCM 13030 / NBRC 101832 / S2 / LL): rpo10 (Q6LXM4), rpo11 (Q6M0K9), rpo1C (Q6LXI7), rpo5 (P61519)
- Methanococcus vannielii (strain ATCC 35089 / DSM 1224 / JCM 13029 / OCM 148 / SB): rpo10 (A6UPX1), rpo11 (A6URP9), rpo1C (P14247), rpo1N (P41556), rpo2C (P41557), rpo2N (P41558), rpo5 (P41559)
- Methanocorpusculum labreanum (strain ATCC 43576 / DSM 4855 / Z): rpo10 (A2SSV3), rpo5 (A2SSM7), rpo6 (A2SSV2)
- Methanoculleus marisnigri (strain ATCC 35101 / DSM 1498 / JR1): rpo10 (A3CWI3)
- Methanopyrus kandleri (strain AV19 / DSM 6324 / JCM 9639 / NBRC 100938): rpo10 (Q8TVB4), rpo11 (Q8TZ81), rpo12 (Q8TYC4), rpo3 (Q8TVB8), rpo5 (Q8TXI5)
- Methanoregula boonei (strain DSM 21154 / JCM 14090 / 6A8): rpo10 (A7IAH1)
- Methanosarcina acetivorans (strain ATCC 35395 / DSM 2834 / JCM 12185 / C2A): rpo10 (Q8TT41), rpo11 (Q8TSS4), rpo12 (P61933), rpo1C (Q8TRB8), rpo3 (P0CG28), rpo5 (Q8TRB4), rpo6 (Q8TT40)
- Methanosarcina barkeri (strain Fusaro / DSM 804): rpo10 (Q46CK8), rpo11 (Q46C10), rpo12 (Q469M0), rpo5 (Q464Y4)
- Methanosarcina mazei (strain ATCC BAA-159 / DSM 3647 / Goe1 / Go1 / JCM 11833 / OCM 88) (Methanosarcina frisia): rpo10 (Q8PW43), rpo11 (Q8PVT0), rpo12 (P61934), rpo1C (Q8PUR2), rpo3 (Q8PV16), rpo5 (Q8PUQ8), rpo6 (Q8PW42)
- Methanosphaera stadtmanae (strain ATCC 43021 / DSM 3091 / JCM 11832 / MCB-3): rpo3 (Q2NFZ6), rpo5 (Q2NEK1)
- Methanosphaerula palustris (strain ATCC BAA-1556 / DSM 19958 / E1-9c): rpo10 (B8GEG1)
- Methanospirillum hungatei JF-1 (strain ATCC 27890 / DSM 864 / NBRC 100397 / JF-1): rpo10 (Q2FTN7)
- Methanothermobacter thermautotrophicus (strain ATCC 29096 / DSM 1053 / JCM 10044 / NBRC 100330 / Delta H) (Methanobacterium thermoautotrophicum): rpo10 (O26147), rpo11 (O27372), rpo1C (O27126), rpo1N (O27125), rpo2C (O27124), rpo2N (O27123), rpo3 (O26144), rpo5 (O27122), rpo6 (O26148)
- Methanothermobacter thermautotrophicus (strain Winter) (Methanobacterium thermoautotrophicum): rpo1C (P09847), rpo1N (P09846), rpo2C (P09845), rpo2N (P09844)
- Methanothrix thermoacetophila (strain DSM 6194 / JCM 14653 / NBRC 101360 / PT) (Methanosaeta thermophila): rpo10 (A0B6E7), rpo11 (A0B533), rpo12 (A0B8W0), rpo5 (A0B555), rpo6 (A0B6E6)
- Methylacidiphilum infernorum (isolate V4) (Methylokorus infernorum (strain V4)): rpoB (B3E163), rpoC (B3E164)
- Methylibium petroleiphilum (strain ATCC BAA-1232 / LMG 22953 / PM1): rpoA (A2SLD1), rpoB (A2SLG5), rpoC (A2SLG4), rpoZ (A2SJD1)
- Methylobacillus flagellatus (strain ATCC 51484 / DSM 6875 / VKM B-1610 / KT): rpoA (Q1H4L2), rpoB (Q1H4P4), rpoC (Q1H4P3), rpoZ (Q1GXB8)
- Methylobacterium nodulans (strain LMG 21967 / CNCM I-2342 / ORS 2060): rpoA (B8IT35), rpoB (B8IS78), rpoC (B8IS79), rpoZ (B8IT21)
- Methylobacterium radiotolerans (strain ATCC 27329 / DSM 1819 / JCM 2831 / NBRC 15690 / NCIMB 10815 / 0-1): rpoA (B1LWP9), rpoB (B1LY43), rpoC (B1LY42), rpoZ (B1LTE4)
- Methylobacterium sp. (strain 4-46): rpoA (B0UHU5), rpoB (B0UHX6), rpoC (B0UHX5), rpoZ (B0UN75)
- Methylocella silvestris (strain DSM 15510 / CIP 108128 / LMG 27833 / NCIMB 13906 / BL2): rpoA (B8EIT5), rpoZ (B8EK21)
- Methylococcus capsulatus (strain ATCC 33009 / NCIMB 11132 / Bath): rpoA (Q605D7), rpoB (Q60A06), rpoC (Q60A05), rpoZ (Q606J4)
- Methylorubrum extorquens (strain CM4 / NCIMB 13688) (Methylobacterium extorquens): rpoA (B7L0S5), rpoB (B7KN45), rpoC (B7KN46), rpoZ (B7KVD3)
- Methylorubrum extorquens (strain PA1) (Methylobacterium extorquens): rpoB (A9W8N8), rpoC (A9W8N9), rpoZ (A9VYZ2)
- Methylorubrum populi (strain ATCC BAA-705 / NCIMB 13946 / BJ001) (Methylobacterium populi): rpoA (B1Z768), rpoB (B1ZGS0), rpoC (B1ZGS1), rpoZ (B1ZJQ8)
- Meyerozyma guilliermondii (strain ATCC 6260 / CBS 566 / DSM 6381 / JCM 1539 / NBRC 10279 / NRRL Y-324) (Yeast) (Candida guilliermondii): RPB1 (A5DCV3), RPB2 (A5DHT2)
- Micrococcus luteus (strain ATCC 4698 / DSM 20030 / JCM 1464 / CCM 169 / CCUG 5858 / IAM 1056 / NBRC 3333 / NCIMB 9278 / NCTC 2665 / VKM Ac-2230) (Micrococcus lysodeikticus): rpoC (C5CC70)
- Microcystis aeruginosa (strain NIES-843 / IAM M-2473): rpoC1 (B0JSN9), rpoC2 (B0JGK8), rpoZ (B0JNU3)
- Molluscum contagiosum virus subtype 1 (MOCV) (MCVI): RPO7 (Q98229)
- Monkeypox virus (MPXV): OPG090 (A0A7H0DN62), OPG151 (A0A7H0DNC3), OPG105 (A0A7H0DN77), OPG119 (A0A7H0DN91), OPG131 (A0A7H0DNA3), OPG103 (M1L514), OPG066 (A0A7H0DN39), OPG156 (A0A7H0DNC7)
- Monkeypox virus (strain Zaire-96-I-16) (MPXV): RPO132 (Q8V4V3)
- Moorella thermoacetica (strain ATCC 39073 / JCM 9320): rpoA (Q2RFS6), rpoB (Q2RFN9), rpoC (Q2RFP0), rpoZ (Q2RK30)
- Morus indica (Mulberry): rpoA (Q09WY5), rpoB (Q09X25), rpoC1 (Q09X26), rpoC2 (Q09X27)
- Mus musculus (Mouse): Polr1a (O35134), Polr1b (P70700), Polr2a (P08775), Polr2b (Q8CFI7), Polr3b (P59470), Polrmt (Q8BKF1)
- Mycobacterium avium (strain 104): rpoA (A0QKU5), rpoB (A0QL49), rpoC (A0QL48), rpoZ (A0QI28)
- Mycobacterium bovis (strain ATCC BAA-935 / AF2122/97): rpoA (P66702), rpoB (P0A681), rpoC (P0A675), rpoZ (P66722)
- Mycobacterium bovis (strain BCG / Pasteur 1173P2): rpoA (A1KPE3), rpoB (A1KGE7), rpoC (A1KGE8), rpoZ (A1KIH9)
- Mycobacterium bovis (strain BCG / Tokyo 172 / ATCC 35737 / TMC 1019): rpoC (C1AL01), rpoZ (C1AN35)
- Mycobacterium leprae (strain Br4923): rpoB (B8ZSC7), rpoC (B8ZSC6), rpoZ (B8ZUM0)
- Mycobacterium leprae (strain TN): rpoA (Q9X798), rpoB (P30760), rpoC (P30761), rpoZ (Q9CCQ6)
- Mycobacterium marinum (strain ATCC BAA-535 / M): rpoB (B2HSJ3), rpoC (B2HSJ4)
- Mycobacterium sp. (strain JLS): rpoA (A3PVL8), rpoB (A3PV78), rpoC (A3PV79)
- Mycobacterium sp. (strain KMS): rpoA (A1UBY5), rpoB (A1UBJ3), rpoC (A1UBJ4)
- Mycobacterium sp. (strain MCS): rpoA (Q1BD08), rpoB (Q1BDF0), rpoC (Q1BDE9)
- Mycobacterium tuberculosis (strain ATCC 25177 / H37Ra): rpoA (A5U8D3), rpoB (A5U052), rpoC (A5U053), rpoZ (A5U292)
- Mycobacterium tuberculosis (strain ATCC 25618 / H37Rv): rpoA (P9WGZ1), rpoB (P9WGY9), rpoC (P9WGY7), rpoZ (P9WGY5)
- Mycobacterium tuberculosis (strain CDC 1551 / Oshkosh): rpoA (P9WGZ0), rpoB (P9WGY8), rpoC (P9WGY6), rpoZ (P9WGY4)
- Mycobacterium ulcerans (strain Agy99): rpoA (A0PMB7), rpoB (A0PM24), rpoC (A0PM25)
- Mycobacteroides abscessus (strain ATCC 19977 / DSM 44196 / CCUG 20993 / CIP 104536 / JCM 13569 / NCTC 13031 / TMC 1543 / L948) (Mycobacterium abscessus): rpoC (B1MH61)
- Mycolicibacterium gilvum (strain PYR-GCK) (Mycobacterium gilvum (strain PYR-GCK)): rpoB (A4T1P4), rpoC (A4T1P3)
- Mycolicibacterium paratuberculosis (strain ATCC BAA-968 / K-10) (Mycobacterium paratuberculosis): rpoA (Q73S43), rpoB (Q73SE4), rpoC (Q73SE3), rpoZ (Q741G7)
- Mycolicibacterium peregrinum (Mycobacterium peregrinum): rpoB (Q9RQZ7)
- Mycolicibacterium smegmatis (Mycobacterium smegmatis): rpoB (Q50388)
- Mycolicibacterium smegmatis (strain ATCC 700084 / mc(2)155) (Mycobacterium smegmatis): rpoA (A0QSL8), rpoB (P60281), rpoC (A0QS66), rpoZ (A0QWT1)
- Mycolicibacterium vanbaalenii (strain DSM 7251 / JCM 13017 / BCRC 16820 / KCTC 9966 / NRRL B-24157 / PYR-1) (Mycobacterium vanbaalenii): rpoA (A1T520), rpoB (A1T4J2), rpoC (A1T4J3), rpoZ (A1T8H5)
- Mycoplasma capricolum subsp. capricolum (strain California kid / ATCC 27343 / NCTC 10154): rpoA (Q2SRH9), rpoB (Q2ST48), rpoC (Q2ST47)
- Mycoplasma mobile (strain ATCC 43663 / 163K / NCTC 11711) (Mesomycoplasma mobile): rpoA (Q6KI29), rpoB (Q6KI09), rpoC (Q6KI08)
- Mycoplasma mycoides subsp. mycoides SC (strain CCUG 32753 / NCTC 10114 / PG1): rpoA (Q6MSP9), rpoB (Q6MRX6), rpoC (Q6MRX5)
- Mycoplasma sp: rpoA (P38018)
- Mycoplasmoides gallisepticum (strain R(low / passage 15 / clone 2)) (Mycoplasma gallisepticum): rpoA (Q9RDV6), rpoB (P47715), rpoC (P47716)
- Mycoplasmoides genitalium (strain ATCC 33530 / DSM 19775 / NCTC 10195 / G37) (Mycoplasma genitalium): rpoA (P47423), rpoB (P47583), rpoC (P47582)
- Mycoplasmoides pneumoniae (strain ATCC 29342 / M129 / Subtype 1) (Mycoplasma pneumoniae): rpoA (Q50295), rpoB (P78013), rpoC (P75271)
- Mycoplasmopsis agalactiae (strain NCTC 10123 / CIP 59.7 / PG2) (Mycoplasma agalactiae): rpoC (A5IZ52)
- Mycoplasmopsis pulmonis (strain UAB CTIP) (Mycoplasma pulmonis): rpoA (Q98Q08), rpoB (Q98Q23), rpoC (Q98Q24)
- Mycoplasmopsis synoviae (strain 53) (Mycoplasma synoviae): rpoA (Q4A5J0), rpoB (Q4A5S7), rpoC (Q4A5S8)
- Myxococcus xanthus (strain DK1622): rpoA (Q1D748), rpoB (Q1D7U3), rpoC (Q1D7U2), rpoZ (Q1D2S6)
- Myxoma virus (strain Lausanne) (MYXV): RPO7 (Q9Q8P6), OPG103 (P68546)
- Myxoma virus (strain Uriarra) (MYXV): OPG103 (P68547)
- Nandina domestica (Heavenly bamboo): rpoA (Q09FS9), rpoB (Q09FW9), rpoC1 (Q09FX0), rpoC2 (Q09FX1)
- Nanoarchaeum equitans (strain Kin4-M): rpo10 (Q74MB5), rpo11 (Q74MN9)
- Nasturtium officinale (Watercress) (Rorippa nasturtium-aquaticum): rpoA (A4QLW5), rpoB (A4QLS5), rpoC1 (A4QLS4), rpoC2 (A4QLS3)
- Natranaerobius thermophilus (strain ATCC BAA-1301 / DSM 18059 / JW/NM-WN-LF): rpoA (B2A4Q0), rpoC (B2A4D2)
- Natronomonas pharaonis (strain ATCC 35678 / DSM 2160 / CIP 103997 / JCM 8858 / NBRC 14720 / NCIMB 2260 / Gabara) (Halobacterium pharaonis): rpo10 (Q3IQT2), rpo11 (Q3INY0), rpo12 (Q3IMF0), rpo3 (Q3IQT6)
- Nautilia profundicola (strain ATCC BAA-1463 / DSM 18972 / AmH): rpoZ (B9L8H3)
- Neisseria gonorrhoeae (strain ATCC 700825 / FA 1090): rpoA (Q5F5V2), rpoB (Q5F5R5), rpoC (Q5F5R6), rpoZ (Q5F776)
- Neisseria gonorrhoeae (strain NCCP11945): rpoB (B4RQW2), rpoC (B4RQW3), rpoZ (B4RN20)
- Neisseria meningitidis serogroup A / serotype 4A (strain DSM 15465 / Z2491): rpoA (P66703), rpoB (P57009), rpoC (Q9JX03), rpoZ (P66723)
- Neisseria meningitidis serogroup B (strain ATCC BAA-335 / MC58): rpoA (P66704), rpoB (Q59622), rpoC (Q9K1J1), rpoZ (P66724)
- Neisseria meningitidis serogroup C (strain 053442): rpoC (A9M3X3), rpoZ (A9M1N1)
- Neisseria meningitidis serogroup C / serotype 2a (strain ATCC 700532 / DSM 15464 / FAM18): rpoA (A1KRJ9), rpoB (A1KRG6), rpoC (A1KRG7), rpoZ (A1KV69)
- Neorickettsia risticii (Ehrlichia risticii): rpoB (Q93MK8)
- Neospora caninum (Coccidian parasite): rpoB (Q9NJN5)
- Nephroselmis olivacea (Green alga): rpoA (Q9TL28), rpoB (Q9TL06), rpoC1 (Q9TL05), rpoC2 (Q9TL04)
- Neurospora crassa: P33540
- Neurospora crassa (strain ATCC 24698 / 74-OR23-1A / CBS 708.71 / DSM 1257 / FGSC 987): acr-2 (O74633), cyt-5 (P38671)
- Neurospora intermedia: P33541
- Nicotiana sylvestris (Wood tobacco) (South American tobacco): rpoA (Q3C1M3), rpoB (Q3C1G7), rpoC1 (Q3C1G8), rpoC2 (Q3C1G9), RPOT1 (Q93Y94), RPOT2 (Q8VWF8), RPOT3 (P69242)
- Nicotiana tabacum (Common tobacco): RPOT1-SYL (Q8L6J4), RPOT1-TOM (Q8L6J5), RPOT2-SYL (Q8L6J2), RPOT2-TOM (Q8L6J3), RPOT3-SYL (P69243), RPOT3-TOM (Q8L6J1), rpoA (P06269), rpoB (P06271), rpoC1 (P12116), rpoC2 (P38550)
- Nicotiana tomentosiformis (Tobacco): rpoA (Q33C00), rpoB (Q33C46), rpoC1 (Q33C47), rpoC2 (Q33C48)
- Nitratidesulfovibrio vulgaris (strain ATCC 29579 / DSM 644 / CCUG 34227 / NCIMB 8303 / VKM B-1760 / Hildenborough) (Desulfovibrio vulgaris): rpoA (Q72CF4), rpoB (Q727C7), rpoC (Q727C6), rpoZ (Q725M7)
- Nitratidesulfovibrio vulgaris (strain DP4) (Desulfovibrio vulgaris): rpoA (A1VE90), rpoB (A1VAJ6), rpoC (A1VAJ5), rpoZ (A1V9Q4)
- Nitratidesulfovibrio vulgaris (strain DSM 19637 / Miyazaki F) (Desulfovibrio vulgaris): rpoA (B8DNK9), rpoB (B8DLM7), rpoZ (B8DQW7)
- Nitratiruptor sp. (strain SB155-2): rpoA (A6Q1K4), rpoB (A6Q1M3), rpoC (A6Q1M4), rpoZ (A6Q312)
- Nitrobacter hamburgensis (strain DSM 10229 / NCIMB 13809 / X14): rpoA (Q1QN06), rpoB (Q1QN44), rpoC (Q1QN43), rpoZ (Q1QL49)
- Nitrobacter winogradskyi (strain ATCC 25391 / DSM 10237 / CIP 104748 / NCIMB 11846 / Nb-255): rpoA (Q3SSU2), rpoB (Q3SSY0), rpoC (Q3SSX9), rpoZ (Q3SRA8)
- Nitrosococcus oceani (strain ATCC 19707 / BCRC 17464 / JCM 30415 / NCIMB 11848 / C-107): rpoA (Q3J8T8), rpoB (Q3J8Q7), rpoC (Q3J8Q8), rpoZ (Q3JBT2)
- Nitrosomonas europaea (strain ATCC 19718 / CIP 103999 / KCTC 2705 / NBRC 14298): rpoA (Q82X69), rpoB (Q82T75), rpoC (Q82T76), rpoZ (Q82SQ2)
- Nitrosomonas eutropha (strain DSM 101675 / C91 / Nm57): rpoA (Q0AIH1), rpoB (Q0AF53), rpoC (Q0AF54), rpoZ (Q0AD35)
- Nitrosopumilus maritimus (strain SCM1): rpo5 (A9A458)
- Nitrosospira multiformis (strain ATCC 25196 / NCIMB 11849 / C 71): rpoA (Q2YAX2), rpoB (Q2YB05), rpoC (Q2YB04), rpoZ (Q2YD11)
- Nocardia farcinica (strain IFM 10152): rpoA (Q5Z1K9), rpoB1 (Q5YQP4), rpoB2 (Q5YPE0), rpoC (Q5YPE1), rpoZ (Q5YTM8)
- Nocardioides sp. (strain ATCC BAA-499 / JS614): rpoA (A1SNI8), rpoB (A1SEK1), rpoC (A1SEK2), rpoZ (A1SJF7)
- Nostoc commune: rpoC1 (P14563), rpoC2 (P14564)
- Nostoc punctiforme (strain ATCC 29133 / PCC 73102): rpoC1 (B2J199), rpoC2 (B2J1A0), rpoZ (B2IUW7)
- Nostoc sp. (strain PCC 7120 / SAG 25.82 / UTEX 2576): rpoA (Q8YPK3), rpoB (P22703), rpoC1 (P22704), rpoC2 (P22705), rpoZ (Q8YNB9)
- Novosphingobium aromaticivorans (strain ATCC 700278 / DSM 12444 / CCUG 56034 / CIP 105152 / NBRC 16084 / F199): rpoA (Q2G5B0), rpoB (Q2GCD7), rpoC (Q2GCD8), rpoZ (Q2GC33)
- Nuphar advena (Common spatterdock) (Nuphar lutea subsp. advena): rpoC1 (A1XFU6)
- Nymphaea alba (White water-lily) (Castalia alba): rpoA (Q6EW20), rpoB (Q6EW56), rpoC1 (Q6EW57), rpoC2 (Q6EW58)
- Oceanobacillus iheyensis (strain DSM 14371 / CIP 107618 / JCM 11309 / KCTC 3954 / HTE831): rpoA (Q8ETV9), rpoB (Q8ETY8), rpoC (Q8ETY7), rpoY (Q8ER97), rpoZ (Q8ER27)
- Oedogonium cardiacum (Filamentous green alga): rpoC1 (B2X1Z3), rpoC2 (B2X1Z4)
- Oenococcus oeni (Leuconostoc oenos): rpoC (P95405)
- Oenococcus oeni (strain ATCC BAA-331 / PSU-1): rpoA (Q04G60), rpoB (Q04E85), rpoC (Q04E86), rpoZ (Q04EL5)
- Oenothera argillicola (Appalachian evening primrose): rpoC1 (B0Z4M6), rpoC2 (B0Z4M7)
- Oenothera biennis (German evening primrose) (Onagra biennis): rpoC1 (B0Z4W0), rpoC2 (B0Z4W1)
- Oenothera elata subsp. hookeri (Hooker's evening primrose) (Oenothera hookeri): rpoA (Q9MTJ3), rpoB (Q9MTM5), rpoC1 (Q9MTM4), rpoC2 (Q9MTM3)
- Oenothera glazioviana (Large-flowered evening primrose) (Oenothera erythrosepala): rpoC1 (B0Z544), rpoC2 (B0Z545)
- Oenothera parviflora (Small-flowered evening primrose) (Oenothera cruciata): rpoC1 (B0Z5C8), rpoC2 (B0Z5C9)
- Oleidesulfovibrio alaskensis (strain ATCC BAA-1058 / DSM 17464 / G20) (Desulfovibrio alaskensis): rpoA (Q30Z68), rpoB (Q30X05), rpoC (Q30X04), rpoZ (Q316U8)
- Olimarabidopsis pumila (Dwarf rocket) (Arabidopsis griffithiana): rpoA (A4QJW3), rpoB (A4QJS5), rpoC1 (A4QJS4), rpoC2 (A4QJS3)
- Oltmannsiellopsis viridis (Marine flagellate) (Oltmannsiella viridis): rpoA (Q20F02), rpoB (Q20EX1), rpoC1 (Q20EX2), rpoC2 (Q20EX3)
- Onion yellows phytoplasma (strain OY-M): rpoA (Q6YQZ5), rpoB (Q6YQW3), rpoC (Q6YQW2)
- Opitutus terrae (strain DSM 11246 / JCM 15787 / PB90-1): rpoC (B1ZPB7)
- Orgyia pseudotsugata multicapsid polyhedrosis virus (OpMNPV): LEF-8 (O12934)
- Orientia tsutsugamushi (strain Boryong) (Rickettsia tsutsugamushi): rpoA (A5CCI9), rpoB (A5CC93), rpoC (A5CC92)
- Orientia tsutsugamushi (strain Ikeda) (Rickettsia tsutsugamushi): rpoA (B3CT29), rpoC (B3CV54)
- Oryza nivara (Indian wild rice) (Oryza sativa f. spontanea): rpoA (Q6ENE2), rpoB (Q6ENI4), rpoC1 (Q6ENI3), rpoC2 (Q6ENI2)
- Oryza sativa (Rice): rpoA (P0C498), rpoB (P0C501), rpoC1 (P0C504), rpoC2 (P0C507)
- Oryza sativa subsp. indica (Rice): rpoA (P0C499), rpoB (P0C502), rpoC1 (P0C505), rpoC2 (P0C508)
- Oryza sativa subsp. japonica (Rice): rpoA (P0C500), rpoB (P0C503), rpoC1 (P0C506), rpoC2 (P0C509)
- Ostreococcus tauri (Marine green alga): rpoA (Q0P3L0), rpoB (Q0P3M6), rpoC1 (Q0P3M5), rpoC2 (Q0P3M4)
- Paenarthrobacter aurescens (strain TC1): rpoA (A1R8R5), rpoB (A1R8V4), rpoC (A1R8V3)
- Panax ginseng (Korean ginseng): rpoA (Q68RX5), rpoB (Q68S14), rpoC1 (Q68S15), rpoC2 (Q68S16)
- Parabacteroides distasonis (strain ATCC 8503 / DSM 20701 / CIP 104284 / JCM 5825 / NCTC 11152): rpoA (A6LEG5), rpoB (A6LE81), rpoC (A6LE80)
- Paraburkholderia phymatum (strain DSM 17167 / CIP 108236 / LMG 21445 / STM815) (Burkholderia phymatum): rpoA (B2JI39), rpoB (B2JIH4), rpoC (B2JIH3), rpoZ (B2JEI3)
- Paraburkholderia phytofirmans (strain DSM 17436 / LMG 22146 / PsJN) (Burkholderia phytofirmans): rpoA (B2T725), rpoB (B2T759), rpoC (B2T758), rpoZ (B2T6B2)
- Paraburkholderia xenovorans (strain LB400): rpoA (Q13TJ6), rpoB (Q13TG2), rpoC (Q13TG3), rpoZ (Q13V50)
- Paracidovorax citrulli (strain AAC00-1) (Acidovorax citrulli): rpoA (A1TJU2), rpoB (A1TVT0), rpoC (A1TVS9), rpoZ (A1TT47)
- Paracoccus denitrificans (strain Pd 1222): rpoA (A1B052), rpoB (A1B015), rpoC (A1B017), rpoZ (A1B1V8)
- Parafrankia sp. (strain EAN1pec): rpoB (A8LC64), rpoC (A8LC63), rpoZ (A8LE17)
- Paramagnetospirillum magneticum (strain ATCC 700264 / AMB-1) (Magnetospirillum magneticum): rpoA (Q2W2L3), rpoB (Q2W2I1), rpoC (Q2W2I2), rpoZ (Q2W519)
- Parasynechococcus marenigrum (strain WH8102): rpoA (Q7U4H7), rpoB (Q7U8K4), rpoC1 (Q7U8K3), rpoC2 (Q7U8K2), rpoZ (Q7U8T6)
- Parvibaculum lavamentivorans (strain DS-1 / DSM 13023 / NCIMB 13966): rpoA (A7HWT5), rpoB (A7HWQ4), rpoC (A7HWQ5), rpoZ (A7HX41)
- Pasteurella multocida (strain Pm70): rpoA (P57941), rpoB (Q9CK91), rpoC (Q9CK92), rpoZ (Q9CMB2)
- Paulinella chromatophora (Freshwater filose amoeba): rpoC1 (B1X3M9), rpoC2 (B1X3M8)
- Pectobacterium atrosepticum (strain SCRI 1043 / ATCC BAA-672) (Erwinia carotovora subsp. atroseptica): rpoA (Q6CZZ5), rpoB (Q6DAN0), rpoC (Q6DAM9), rpoZ (Q6DB61)
- Pectobacterium carotovorum subsp. carotovorum (strain PC1): rpoB (C6DHR5), rpoZ (C6DJC5)
- Pediococcus acidilactici: rpoC (P77917)
- Pediococcus pentosaceus (strain ATCC 25745 / CCUG 21536 / LMG 10740 / 183-1w): rpoA (Q03EE2), rpoB (Q03EA9), rpoC (Q03EB0), rpoZ (Q03FY6)
- Pelagibacter ubique (strain HTCC1062): rpoA (Q4FLP1), rpoB (Q4FLL2), rpoC (Q4FLL3), rpoZ (Q4FLD7)
- Pelargonium hortorum (Common geranium) (Pelargonium inquinans x Pelargonium zonale): rpoAL1-A (Q06FN2), rpoAL2-A (Q06FN4), rpoAL3-A (Q06FN6), rpoB (Q06FW9), rpoC1 (Q06FX0), rpoC2 (Q06FX1)
- Pelobacter propionicus (strain DSM 2379 / NBRC 103807 / OttBd1): rpoA (A1ALW7), rpoB (A1ALT4), rpoC (A1ALT5), rpoZ (A1ARN6)
- Pelodictyon phaeoclathratiforme (strain DSM 5477 / BU-1): rpoA (B4SBX4), rpoC (B4SG10)
- Pelotomaculum thermopropionicum (strain DSM 13744 / JCM 10971 / SI): rpoB (A5D5I2), rpoC (A5D5I3), rpoZ (A5D1C3)
- Persephonella marina (strain DSM 14350 / EX-H1): rpoZ (C0QR95)
- Petrotoga mobilis (strain DSM 10674 / SJ95): rpoB (A9BF33), rpoC (A9BF32), rpoZ (A9BEX2)
- Phaeodactylum tricornutum (strain CCAP 1055/1): rpoA (A0T0K0), rpoB (A0T0D7), rpoC1 (A0T0D8), rpoC2 (A0T0D9)
- Phalaenopsis aphrodite subsp. formosana (Moth orchid): rpoA (Q3BAK5), rpoB (Q3BAP8), rpoC1 (Q3BAQ1), rpoC2 (Q3BAQ2)
- Phaseolus angularis (Azuki bean) (Vigna angularis): rpoA (Q8MC99)
- Phaseolus vulgaris (Kidney bean) (French bean): rpoA (A4GGD7), rpoB (A4GGA5), rpoC1 (A4GGA6), rpoC2 (A4GGA7)
- Phenylobacterium zucineum (strain HLK1): rpoA (B4R8P1), rpoB (B4R8K5)
- Phocaeicola vulgatus (strain ATCC 8482 / DSM 1447 / JCM 5826 / CCUG 4940 / NBRC 14291 / NCTC 11154) (Bacteroides vulgatus): rpoA (A6KYH0), rpoB (A6KYK3), rpoC (A6KYK2)
- Photobacterium profundum (strain SS9): rpoA (Q6LV91), rpoB (Q6LLW2), rpoC (Q6LLW3), rpoZ (Q6LVP6)
- Photorhabdus laumondii subsp. laumondii (strain DSM 15139 / CIP 105565 / TT01) (Photorhabdus luminescens subsp. laumondii): rpoA (Q7MYH5), rpoB (Q7N9A4), rpoC (Q7N9A3), rpoZ (Q7N9P3)
- Physcomitrium patens (Spreading-leaved earth moss) (Physcomitrella patens): rpoA (P60315), rpoB (P60283), rpoC1 (P60288), rpoC2 (P60290)
- Phytoplasma australiense: rpoB (B1VAM6)
- Phytoplasma mali (strain AT): rpoB (B3QZH0)
- Picosynechococcus sp. (strain ATCC 27264 / PCC 7002 / PR-6) (Agmenellum quadruplicatum): rpoC1 (Q55085), rpoC2 (B1XHW1), rpoZ (B1XPZ2)
- Picrophilus torridus (strain ATCC 700027 / DSM 9790 / JCM 10055 / NBRC 100828 / KAW 2/3): rpo10 (Q6L292), rpo11 (Q6L204), rpo3 (Q6KZP5), rpo6 (Q6L1M4)
- Pinus koraiensis (Korean pine): rpoA (Q85X01), rpoB (Q85X54), rpoC1 (Q85WS8), rpoC2 (Q85X62)
- Pinus thunbergii (Japanese black pine) (Pinus thunbergiana): rpoA (P41629), rpoB (P41607), rpoC1 (P52733), rpoC2 (P41606)
- Piper cenocladum (Ant piper): rpoA (Q06GM8), rpoB (Q06GR8), rpoC1 (Q06GR9), rpoC2 (Q06GS0)
- Pisum sativum (Garden pea) (Lathyrus oleraceus): rpoA (P13911), rpoC2 (P12227)
- Plasmodium falciparum: P27625
- Plasmodium falciparum (isolate 3D7): rpoB (P21421), rpoC1 (P21422), rpoC2 (Q25802)
- Plasmodium falciparum (isolate CDC / Honduras): RPII (P14248)
- Platanus occidentalis (Sycamore) (American plane tree): rpoA (Q09G14), rpoB (Q09G54), rpoC1 (Q09G55), rpoC2 (Q09G56)
- Pleurastrum terricola (Filamentous green alga) (Leptosira terrestris): rpoB1 (A6YGD9), rpoB2 (A6YGE0)
- Podospora anserina (Pleurage anserina): Q01521
- Polaromonas naphthalenivorans (strain CJ2): rpoA (A1VJ40), rpoB (A1VTF8), rpoC (A1VTF7), rpoZ (A1VKF1)
- Polaromonas sp. (strain JS666 / ATCC BAA-500): rpoA (Q12G77), rpoB (Q123G3), rpoC (Q123G4), rpoZ (Q12DV8)
- Polynucleobacter asymbioticus (strain DSM 18221 / CIP 109841 / QLW-P1DMWA-1) (Polynucleobacter necessarius subsp. asymbioticus): rpoA (A4SUY6), rpoB (A4SUV4), rpoC (A4SUV5), rpoZ (A4SXS9)
- Polynucleobacter necessarius subsp. necessarius (strain STIR1): rpoA (B1XSS7), rpoB (B1XSP3), rpoC (B1XSP4), rpoZ (B1XUH5)
- Pongo abelii (Sumatran orangutan) (Pongo pygmaeus abelii): POLR1B (Q5REE8)
- Populus alba (White poplar): rpoA (Q14FC5), rpoB (Q14FG5), rpoC1 (Q14FG6), rpoC2 (Q14FG7)
- Populus trichocarpa (Western balsam poplar) (Populus balsamifera subsp. trichocarpa): rpoA (A4GYU3), rpoB (A4GYQ0), rpoC1 (A4GYP9), rpoC2 (A4GYP8)
- Porphyra purpurea (Red seaweed) (Ulva purpurea): rpoA (P51293), rpoB (P51252), rpoC1 (P51251), rpoC2 (P51250), rpoZ (P51376)
- Porphyromonas cangingivalis: rpoB (Q9F3X8), rpoC (O33431)
- Porphyromonas gingivalis (strain ATCC 33277 / DSM 20709 / CIP 103683 / JCM 12257 / NCTC 11834 / 2561): rpoB (B2RL45), rpoC (B2RL44)
- Porphyromonas gingivalis (strain ATCC BAA-308 / W83): rpoA (Q7MTP0), rpoB (Q7MX27), rpoC (Q7MX26)
- Prochlorococcus marinus (strain AS9601): rpoA (A2BTB5), rpoB (A2BT61), rpoC1 (A2BT60), rpoC2 (A2BT59), rpoZ (A2BT05)
- Prochlorococcus marinus (strain DV1): rpoC1 (P42077)
- Prochlorococcus marinus (strain MIT 9211): rpoB (A9BCH6), rpoC1 (A9BCH5), rpoC2 (A9BCH4), rpoZ (A9BCB8)
- Prochlorococcus marinus (strain MIT 9215): rpoA (A8G739), rpoB (A8G6Y6), rpoC1 (A8G6Y5), rpoC2 (A8G6Y4)
- Prochlorococcus marinus (strain MIT 9301): rpoA (A3PF25), rpoB (A3PEX4), rpoC1 (A3PEX3), rpoC2 (A3PEX2), rpoZ (A3PER9)
- Prochlorococcus marinus (strain MIT 9303): rpoA (A2CC51), rpoB (A2C6S8), rpoC1 (A2C6S9), rpoC2 (A2C6T1)
- Prochlorococcus marinus (strain MIT 9312): rpoA (Q318K7), rpoB (Q318Q7), rpoC1 (Q318Q8), rpoC2 (Q318Q9), rpoZ (Q318W1)
- Prochlorococcus marinus (strain MIT 9313): rpoA (Q7V523), rpoB (Q7V5P1), rpoC1 (Q7V5P2), rpoC2 (Q7V5P3), rpoZ (Q7V5U8)
- Prochlorococcus marinus (strain MIT 9515): rpoA (A2BYR3), rpoB (A2BYL1), rpoC1 (A2BYL0), rpoC2 (A2BYK9), rpoZ (A2BYF5)
- Prochlorococcus marinus (strain NATL1A): rpoA (A2C4X7), rpoB (A2C4N2), rpoC1 (A2C4N1), rpoC2 (A2C4N0), rpoZ (A2C4H7)
- Prochlorococcus marinus (strain NATL2A): rpoA (Q46IT2), rpoB (Q46J22), rpoC1 (Q46J23), rpoC2 (Q46J24), rpoZ (Q46J74)
- Prochlorococcus marinus (strain SARG / CCMP1375 / SS120): rpoA (Q7V9Y5), rpoB (Q7VA29), rpoC1 (P42076), rpoC2 (Q7VA30), rpoZ (Q7VA81)
- Prochlorococcus marinus subsp. pastoris (strain CCMP1986 / NIES-2087 / MED4): rpoA (Q7UZW6), rpoB (Q7V006), rpoC1 (Q7V007), rpoC2 (Q7V008), rpoZ (Q7V054)
- Prochloron sp: rpoC1 (P42078)
- Prochlorothrix hollandica: rpoC1 (P42075)
- Prosthecochloris aestuarii (strain DSM 271 / SK 413): rpoA (B4S5A1), rpoC (B4S498)
- Proteus mirabilis (strain HI4320): rpoB (B4EYU9), rpoZ (B4EZA3)
- Protochlamydia amoebophila (strain UWE25): rpoA (Q6ME42), rpoB (Q6MDM1), rpoC (Q6MDM0)
- Psathyrostachys fragilis (Russian wild rye) (Hordeum fragile): rpoA (P92418)
- Psathyrostachys juncea (Russian wildrye): rpoA (Q7H6F6)
- Psathyrostachys rupestris (Hordeum rupestre): rpoA (P93960)
- Psathyrostachys stoloniformis: rpoA (P93962)
- Pseudarthrobacter chlorophenolicus (strain ATCC 700700 / DSM 12829 / CIP 107037 / JCM 12360 / KCTC 9906 / NCIMB 13794 / A6) (Arthrobacter chlorophenolicus): rpoA (B8HCX4), rpoC (B8HD15)
- Pseudoalteromonas atlantica (strain T6c / ATCC BAA-1087): rpoA (Q15X48), rpoB (Q15YB1), rpoC (Q15YB0), rpoZ (Q15Z09)
- Pseudoalteromonas translucida (strain TAC 125): rpoA (Q3IJI6), rpoB (Q3ILP9), rpoC (Q3ILP8), rpoZ (Q3IJH7)
- Pseudomonas aeruginosa (strain ATCC 15692 / DSM 22644 / CIP 104116 / JCM 14847 / LMG 12228 / 1C / PRS 101 / PAO1): rpoA (O52760), rpoB (Q51561), rpoC (Q9HWC9), rpoZ (Q9HTM1)
- Pseudomonas aeruginosa (strain LESB58): rpoB (B7V637), rpoZ (B7V5M8)
- Pseudomonas aeruginosa (strain UCBPP-PA14): rpoA (Q02T55), rpoB (Q02T87), rpoC (Q02T86), rpoZ (Q02E25)
- Pseudomonas entomophila (strain DSM 28517 / CCUG 61470 / CECT 7985 / L48): rpoA (Q1IFU1), rpoB (Q1IFX3), rpoC (Q1IFX2), rpoZ (Q1I2S9)
- Pseudomonas fluorescens (strain ATCC BAA-477 / NRRL B-23932 / Pf-5): rpoA (Q4K557), rpoB (Q4K526), rpoC (Q4K527), rpoZ (Q4K3R3)
- Pseudomonas fluorescens (strain Pf0-1): rpoA (Q3K612), rpoB (Q3K5Y1), rpoC (Q3K5Y2), rpoZ (Q3K4L7)
- Pseudomonas fluorescens (strain SBW25): rpoB (C3K2Y3), rpoC (C3K2Y2), rpoZ (C3K482)
- Pseudomonas paraeruginosa (strain DSM 24068 / PA7) (Pseudomonas aeruginosa (strain PA7)): rpoA (A6UZL3), rpoB (A6UZI1), rpoC (A6UZI2), rpoZ (A6VEE4)
- Pseudomonas phage phiKMV: gp26 (Q7Y2D9)
- Pseudomonas putida (Arthrobacter siderocapsulatus): rpoA (Q8L2F8), rpoB (P19175), rpoC (P19176)
- Pseudomonas putida (strain ATCC 47054 / DSM 6125 / CFBP 8728 / NCIMB 11950 / KT2440): rpoA (Q88QL1), rpoB (Q88QP2), rpoC (Q88QP1), rpoZ (Q88C82)
- Pseudomonas putida (strain ATCC 700007 / DSM 6899 / JCM 31910 / BCRC 17059 / LMG 24140 / F1): rpoA (A5VXS2), rpoB (A5VXP0), rpoC (A5VXP1), rpoZ (A5WB18)
- Pseudomonas putida (strain GB-1): rpoB (B0KK60), rpoC (B0KK61), rpoZ (B0KQA1)
- Pseudomonas putida (strain W619): rpoB (B1JDX1), rpoC (B1JDX0), rpoZ (B1J4N3)
- Pseudomonas savastanoi pv. phaseolicola (strain 1448A / Race 6) (Pseudomonas syringae pv. phaseolicola (strain 1448A / Race 6)): rpoA (Q48D61), rpoB (Q48D29), rpoC (Q48D30), rpoZ (Q48Q16)
- Pseudomonas syringae pv. syringae (strain B728a): rpoA (Q4ZMR8), rpoB (Q4ZMN7), rpoC (Q4ZMN8), rpoZ (Q4ZZY9)
- Pseudomonas syringae pv. tomato (strain ATCC BAA-871 / DC3000): rpoA (Q889U6), rpoB (Q889X8), rpoC (Q889X7), rpoZ (Q88BE3)
- Pseudoroegneria spicata (Bluebunch wheatgrass) (Agropyron spicatum): rpoA (Q7H6G1)
- Pseudothermotoga lettingae (strain ATCC BAA-301 / DSM 14385 / NBRC 107922 / TMO) (Thermotoga lettingae): rpoA (A8F4T9), rpoB (A8F4G0), rpoC (A8F4G1)
- Psilotum nudum (Whisk fern) (Lycopodium nudum): rpoA (Q8WHZ1), rpoB (Q8WI24), rpoC1 (Q8WI25), rpoC2 (Q8WI26)
- Psychrobacter arcticus (strain DSM 17307 / VKM B-2377 / 273-4): rpoA (Q4FUD1), rpoB (Q4FQH3), rpoC (Q4FQH4), rpoZ (Q4FQY6)
- Psychrobacter cryohalolentis (strain ATCC BAA-1226 / DSM 17306 / VKM B-2378 / K5): rpoA (Q1QDG1), rpoB (Q1Q8P9), rpoC (Q1Q8Q0), rpoZ (Q1Q972)
- Psychrobacter sp. (strain PRwf-1): rpoA (A5WCL4), rpoB (A5WH35), rpoC (A5WH34), rpoZ (A5WCZ0)
- Psychromonas ingrahamii (strain DSM 17664 / CCUG 51855 / 37): rpoA1 (A1SXW8), rpoA2 (A1T0B7), rpoB (A1T065), rpoC (A1T064), rpoZ (A1T0P2)
- Pyrobaculum aerophilum (strain ATCC 51768 / DSM 7523 / JCM 9630 / CIP 104966 / NBRC 100827 / IM2): rpo10 (Q8ZYP9), rpo11 (Q8ZW46), rpo12 (Q8ZVI9), rpo1C (Q8ZYQ7), rpo3 (Q8ZYQ3), rpo5 (Q8ZYR0), rpo6 (Q8ZTF9)
- Pyrobaculum arsenaticum (strain DSM 13514 / JCM 11321 / PZ6): rpo10 (A4WNA8), rpo12 (A4WLV9), rpo3 (A4WNA4)
- Pyrobaculum calidifontis (strain DSM 21063 / JCM 11548 / VA1): rpo10 (A3MXZ9), rpo12 (A3MWM4), rpo3 (A3MXZ5)
- Pyrobaculum islandicum (strain DSM 4184 / JCM 9189 / GEO3): rpo10 (A1RSD9), rpo3 (A1RSE3)
- Pyrobaculum neutrophilum (strain DSM 2338 / JCM 9278 / NBRC 100436 / V24Sta) (Thermoproteus neutrophilus): rpo10 (B1YC34), rpo12 (B1Y9C5), rpo3 (B1YC30)
- Pyrococcus abyssi (strain GE5 / Orsay): rpo10 (P60291), rpo11 (Q9V2M4), rpo12 (Q9V201), rpo1C (Q9V113), rpo3 (Q9V198), rpo5 (Q9V116), rpo6 (P62014)
- Pyrococcus furiosus (strain ATCC 43587 / DSM 3638 / JCM 8422 / Vc1): rpo10 (P60292), rpo11 (Q8U4N1), rpo12 (Q8TZI3), rpo1C (Q8U0M5), rpo3 (Q8U0E4), rpo5 (Q8U0M2), rpo6 (Q8U0E8)
- Pyrococcus horikoshii (strain ATCC 700860 / DSM 12428 / JCM 9974 / NBRC 100139 / OT-3): rpo10 (O59298), rpo11 (P57671), rpo12 (O74105), rpo1C (O93777), rpo3 (O59303), rpo5 (O74019), rpo6 (P62015)
- Pyropia yezoensis (Susabi-nori) (Porphyra yezoensis): rpoA (Q1XDJ5), rpoB (Q1XDN5), rpoC1 (Q1XDN6), rpoC2 (Q1XDN7), rpoZ (Q1XDB1)
- Rabbit fibroma virus (strain Kasza) (RFV) (Shope fibroma virus (strain Kasza)): RPO7 (Q9Q921)
- Rabbitpox virus (strain Utrecht) (RPV): RPO132 (Q6RZF8), RPO35 (Q6RZF4)
- Ralstonia nicotianae (strain ATCC BAA-1114 / GMI1000) (Ralstonia solanacearum): rpoA (Q8XV38), rpoB (Q8XUZ8), rpoC (Q8XUZ9), rpoZ (Q8XXG0)
- Ralstonia pickettii (strain 12J): rpoA (B2UEJ3), rpoB (B2UEN6), rpoZ (B2U8D3)
- Ranunculus macranthus (Large buttercup): rpoA (A1XGS0), rpoC1 (A1XGM9), rpoC2 (A1XGM8)
- Rattus norvegicus (Rat): Polr1a (O54889), Polr1b (O54888)
- Reclinomonas americana: rpoA (O21260)
- Renibacterium salmoninarum (strain ATCC 33209 / DSM 20767 / JCM 11484 / NBRC 15589 / NCIMB 2235): rpoA (A9WSR1), rpoB (A9WSY0), rpoC (A9WSX9)
- Rhizobium etli (strain ATCC 51251 / DSM 11541 / JCM 21823 / NBRC 15573 / CFN 42): rpoA (Q2K9J2), rpoB (Q2K9M4), rpoC (Q2K9M3), rpoZ (Q2KAE9)
- Rhizobium etli (strain CIAT 652): rpoA (B3PWU5), rpoB (B3PW59), rpoC (B3PW60), rpoZ (B3PUN2)
- Rhizobium johnstonii (strain DSM 114642 / LMG 32736 / 3841) (Rhizobium leguminosarum bv. viciae): rpoA (Q1MIB7), rpoB (Q1MIE9), rpoC (Q1MIE8), rpoZ (Q1MJ60)
- Rhizobium leguminosarum bv. trifolii (strain WSM2304): rpoA (B5ZZ57), rpoB (B5ZYS7), rpoZ (B5ZW67)
- Rhizobium meliloti (strain 1021) (Ensifer meliloti) (Sinorhizobium meliloti): rpoA (Q925Z2), rpoB (Q92QH7), rpoC (Q92QH6), rpoZ (Q92R52)
- Rhizobium rhizogenes (strain K84 / ATCC BAA-868) (Agrobacterium radiobacter): rpoA (B9JDV2), rpoB (B9JDS1), rpoZ (B9JC68)
- Rhizorhabdus wittichii (strain DSM 6014 / CCUG 31198 / JCM 15750 / NBRC 105917 / EY 4224 / RW1) (Sphingomonas wittichii): rpoA (A5V5X5), rpoB (A5VBZ8), rpoC (A5VBZ7), rpoZ (A5VC58)
- Rhodococcus erythropolis (strain PR4 / NBRC 100887): rpoB (C0ZVQ6), rpoC (C0ZVQ7), rpoZ (C0ZZD2)
- Rhodococcus jostii (strain RHA1): rpoA (Q0S3E7), rpoB (Q0SFB3), rpoC (Q0SFB4), rpoZ (Q0S0L6)
- Rhodococcus opacus (strain B4): rpoB (C1AYV9), rpoC (C1AYV8), rpoZ (C1B4J5)
- Rhodomonas salina (Pyrenomonas salina): rpoA (A6MW22), rpoB (A6MVX4), rpoC1 (A6MVX3), rpoC2 (A6MVX2)
- Rhodopirellula baltica (strain DSM 10527 / NCIMB 13988 / SH1): rpoA (Q7UIC5), rpoB (Q7URW6), rpoC (Q7URW4), rpoZ (Q7UP93)
- Rhodopseudomonas palustris (strain ATCC BAA-98 / CGA009): rpoA (Q6N4V7), rpoB (Q6N4R9), rpoC (Q6N4S0), rpoZ (Q6N6C5)
- Rhodopseudomonas palustris (strain BisA53): rpoA (Q07KP2), rpoB (Q07KK7), rpoC (Q07KK8), rpoZ (Q07M70)
- Rhodopseudomonas palustris (strain BisB18): rpoA (Q211H2), rpoB (Q211D8), rpoC (Q211D9), rpoZ (Q214K2)
- Rhodopseudomonas palustris (strain BisB5): rpoA (Q134V3), rpoB (Q134R8), rpoC (Q134R9), rpoZ (Q136W4)
- Rhodopseudomonas palustris (strain HaA2): rpoA (Q2IXN6), rpoB (Q2IXS0), rpoC (Q2IXR9), rpoZ (Q2IWV0)
- Rhodopseudomonas palustris (strain TIE-1): rpoA (B3QBV5), rpoB (B3QC00), rpoC (B3QBZ9), rpoZ (B3QJG9)
- Rhodospirillum centenum (strain ATCC 51521 / SW): rpoA (B6IRT0), rpoB (B6IRP6), rpoC (B6IRP7), rpoZ (B6IN07)
- Rhodospirillum rubrum (strain ATCC 11170 / ATH 1.1.1 / DSM 467 / LMG 4362 / NCIMB 8255 / S1): rpoA (Q2RQY4), rpoB (Q2RQV3), rpoC (Q2RQV4), rpoZ (Q2RT88)
- Rickettsia africae (strain ESF-5): rpoA (C3PP83), rpoB (C3PMH7), rpoZ (C3PP13)
- Rickettsia akari (strain Hartford): rpoA (A8GPC6), rpoB (A8GMA7), rpoC (A8GMA8), rpoZ (A8GP45)
- Rickettsia bellii (strain OSU 85-389): rpoA (A8GVD7), rpoB (A8GV24), rpoC (A8GV25), rpoZ (A8GW64)
- Rickettsia bellii (strain RML369-C): rpoA (Q1RHP5), rpoB (Q1RHD0), rpoC (Q1RHD1), rpoZ (Q1RHU0)
- Rickettsia canadensis (strain McKiel): rpoA (A8EZJ2), rpoB (A8EXK8), rpoC (A8EXK9), rpoZ (A8EYA7)
- Rickettsia conorii (strain ATCC VR-613 / Malish 7): rpoA (Q92GZ0), rpoB (Q9RH41), rpoC (Q9RH40), rpoZ (Q92H89)
- Rickettsia felis (strain ATCC VR-1525 / URRWXCal2) (Rickettsia azadi): rpoA (Q4UMQ5), rpoB (Q4UKD4), rpoC (Q4UKD5), rpoZ (Q4UKX8)
- Rickettsia massiliae: rpoB (Q9RH43)
- Rickettsia massiliae (strain Mtu5): rpoA (A8F2C3), rpoB (A8F0P7), rpoC (A8F0P8)
- Rickettsia peacockii (strain Rustic): rpoA (C4K2F5), rpoB (C4K1N9), rpoZ (C4K1J3)
- Rickettsia prowazekii (strain Madrid E): rpoA (Q9ZCS9), rpoB (O52271), rpoC (Q9ZE20), rpoZ (Q9ZCX4)
- Rickettsia rickettsii (strain Iowa): rpoA (B0BUN6), rpoB (B0BWA9), rpoC (B0BWB0), rpoZ (B0BYC5)
- Rickettsia rickettsii (strain Sheila Smith): rpoA (A8GT45), rpoB (A8GQW4), rpoC (A8GQW5), rpoZ (A8GSU9)
